MNXR152247: UDP-MurNAc Hydroxylase

Reaction: UDP-N-acetyl-alpha-D-muramate (MNXM1107410) + O2 (MNXM735438) + NADPH (MNXM738702) = NADP(+) (MNXM5) + UDP-N-glycolylmuramate (MNXM7867) + H2O (WATER)
Not balanced or not checked.
Compounds:
- UDP-N-acetyl-alpha-D-muramate (MNXM1107410; chebi:70757), C20H28N3O19P2, charge -3, SMILES CC(=O)N[C@H]1[C@@H](OP(=O)([O-])OP(=O)([O-])OC[C@H]2O[C@@H](N3C=CC(=O)NC3=O)[C@H](O)[C@@H]2O)O[C@H](CO)[C@@H](O)[C@@H]1O[C@H](C)C(=O)[O-]
- O2 (MNXM735438; chebi:15379), O2, charge 0, SMILES O=O
- NADPH (MNXM738702; chebi:57783), C21H26N7O17P3, charge -4, SMILES NC(=O)C1=CN([C@@H]2O[C@H](COP(=O)([O-])OP(=O)([O-])OC[C@H]3O[C@@H](N4C=NC5=C4N=CN=C5N)[C@H](OP(=O)([O-])[O-])[C@@H]3O)[C@@H](O)[C@H]2O)C=CC1
- NADP(+) (MNXM5; chebi:58349), C21H25N7O17P3, charge -3, SMILES NC(=O)C1=CC=C[N+]([C@@H]2O[C@H](COP(=O)([O-])OP(=O)([O-])OC[C@H]3O[C@@H](N4C=NC5=C4N=CN=C5N)[C@H](OP(=O)([O-])[O-])[C@@H]3O)[C@@H](O)[C@H]2O)=C1
- UDP-N-glycolylmuramate (MNXM7867; biggM:ugmr)
- H2O (WATER; mnx:WATER), H2O, charge 0, SMILES [H]O[H]

The same reaction in each source database:
- BiGG UAMRH (UDP-MurNAc Hydroxylase): H2O H2O + Nicotinamide adenine dinucleotide phosphate + UDP-N-glycolylmuramate = H+ + Nicotinamide adenine dinucleotide phosphate - reduced + O2 O2 + UDP-N-acetylmuramate
- ModelSEED rxn10761 (UDP-MurNAc Hydroxylase; UAMRH): NADPH + O2 + H+ + UDP-MurNAc = H2O + NADP + UDP-N-glycolylmuramate
